Ortholog: (E)-2-methylbutanal oxime monooxygenase
KEGG ortholog K16265
Symbol: CYP71E7
EC: 1.14.14.41

Reactions catalysed:
(E)-2-Methylbutanal oxime <=> (Z)-2-Methylbutanal oxime (R10030)
(E)-2-Methylpropanal oxime <=> (Z)-2-Methylpropanal oxime (R10034)
(Z)-2-Methylbutanal oxime <=> 2-Methylbutanenitrile + H2O (R11639)
2-Methylbutanenitrile + [Reduced NADPH---hemoprotein reductase] + Oxygen <=> (2R)-2-Hydroxy-2-methylbutanenitrile + [Oxidized NADPH---hemoprotein reductase] + H2O (R11640)
(Z)-2-Methylpropanal oxime <=> Isobutyronitrile + H2O (R11641)
Isobutyronitrile + [Reduced NADPH---hemoprotein reductase] + Oxygen <=> Acetone cyanohydrin + [Oxidized NADPH---hemoprotein reductase] + H2O (R11642)

Pathways:
Cyanoamino acid metabolism (map00460)
Metabolic pathways (map01100)
Biosynthesis of secondary metabolites (map01110)

Functional classification:
KEGG Orthology (KO) > Brite Hierarchies > Protein families: metabolism > Cytochrome P450
Enzymes > 1. Oxidoreductases > 1.14  Acting on paired donors, with incorporation or reduction of molecular oxygen > 1.14.14  With reduced flavin or flavoprotein as one donor, and incorporation of one atom of oxygen into the other donor > 1.14.14.41  (E)-2-methylbutanal oxime monooxygenase
Cytochrome P450 > Cytochrome P450, plant type > CYP71 family

References:
Zhang P et al. Two cassava promoters related to vascular expression and storage root formation. Planta 218:192-203 (2003) doi:10.1007/s00425-003-1098-0
Kannangara R et al. Characterization and expression profile of two UDP-glucosyltransferases, UGT85K4 and UGT85K5, catalyzing the last step in cyanogenic glucoside biosynthesis in cassava. Plant J 68:287-301 (2011) doi:10.1111/j.1365-313X.2011.04695.x
Jorgensen K et al. Biosynthesis of the cyanogenic glucosides linamarin and lotaustralin in cassava: isolation, biochemical characterization, and expression pattern of CYP71E7, the oxime-metabolizing cytochrome P450 enzyme. Plant Physiol 155:282-92 (2011) doi:10.1104/pp.110.164053
